Complex: 20S proteasome complex
Organism: Saccharomyces cerevisiae S288C
Complex Portal accession: CPX-26740
Also called: Constitutive catalytic core particle complex; 20S core particle complex; Proteasome activator complex
Assembly: Hetero 28-mer

Primordial protein-degrading machine essential for maintaining cellular homeostasis, possibly aided by loosely associated ATPase activators. An integral part of the 26S proteasome (CPX-2262), but also exists as a free complex in many cell types. Once considered as either a proteasome assembly intermediate, 26S breakdown product from disassembly or stand-alone proteolytic enzyme complex, there is evidence for the independent direct action of the 20S proteasome on disordered, oxidized and damaged proteins.

Properties: Composed of 28 subunits, arranged in four stacked heptameric rings (alpha 1-7 - beta 1-7 - beta 1-7 - alpha 1-7), the 731-kDa hollow cylindrical structure's catalytic active sites are encapsulated within its inner chamber ensuring that only proteins without tightly folded 3D structures pass through the narrow aqueous pore to enter the inner chamber for degradation. The outer two rings of the eukaryotic 20S proeasome are identical and comprised of seven distinct alpha subunits of which alpha-2, 3 and 4 act as the gate at the centre of the ring that determines the rate of substrate entry and exit to and from the proteolytic core, as well as the mean length of the peptide products. The inner two rings, also identical are comprised of seven distinct beta subunits. The alpha subunits are pseudoenzymes homologous to the beta subunits and are assembled with their N-termini adjacent to the beta subunits. The alpha subunits are structural while the beta are catalytic. Three of the seven beta subunits are responsible for the proteasome's proteolytic activities, with the beta-1 subunit displaying caspase-like activity, the beta-2 trypsin-like activity and the beta-5 chymotrypsin-like activity.

Gene Ontology: proteasome complex (GO:0000502); proteasome core complex (GO:0005839); proteasomal protein catabolic process (GO:0010498); response to oxidative stress (GO:0006979); proteasome-mediated ubiquitin-dependent protein catabolic process (GO:0043161); ubiquitin protein ligase binding (GO:0031625)

Components:
1. PRE10 (Probable proteasome subunit alpha type-7, UniProt P21242), 2 copies
2. SCL1 (Proteasome subunit alpha type-1, UniProt P21243), 2 copies
3. PRE1 (Proteasome subunit beta type-4, UniProt P22141), 2 copies
4. PRE9 (Proteasome subunit alpha type-3, UniProt P23638), 2 copies
5. PRE8 (Proteasome subunit alpha type-2, UniProt P23639), 2 copies
6. PRE7 (Proteasome subunit beta type-6, UniProt P23724), 2 copies
7. PUP1 (Proteasome subunit beta type-2, UniProt P25043), 2 copies
8. PUP3 (Proteasome subunit beta type-3, UniProt P25451), 2 copies
9. PRE2 (Proteasome subunit beta type-5, UniProt P30656), 2 copies
10. PRE4 (Proteasome subunit beta type-7, UniProt P30657), 2 copies
11. PUP2 (Proteasome subunit alpha type-5, UniProt P32379), 2 copies
12. PRE3 (Proteasome subunit beta type-1, UniProt P38624), 2 copies
13. PRE5 (Proteasome subunit alpha type-6, UniProt P40302), 2 copies
14. PRE6 (Proteasome subunit alpha type-4, UniProt P40303), 2 copies

EC: 3.4.25.1
Evidence: physical interaction evidence used in manual assertion (ECO:0000353); wwpdb:5CZ4
References: PMID 12015144, PMID 9207060, PMID 26964885, PMID 7565661